MNXR187669: reaction in the MetaNetX namespace

Reaction: acetyl-CoA + N-terminal L-methionyl-L-leucyl residue = CoA
Not balanced or not checked.
Compounds:
- acetyl-CoA (MNXM1104266; chebi:57288), C23H34N7O17P3S, charge -4, SMILES CC(=O)SCCNC(=O)CCNC(=O)[C@H](O)C(C)(C)COP(=O)([O-])OP(=O)([O-])OC[C@H]1O[C@@H](N2C=NC3=C2N=CN=C3N)[C@H](O)[C@@H]1OP(=O)([O-])[O-]
- N-terminal L-methionyl-L-leucyl residue (MNXM163488; chebi:133377), C11H22N2O2S*, charge 1, SMILES [*]C(=O)[C@H](CC(C)C)NC(=O)[C@@H]([NH3+])CCSC
- CoA (MNXM727276; chebi:57287), C21H32N7O16P3S, charge -4, SMILES CC(C)(COP(=O)([O-])OP(=O)([O-])OC[C@H]1O[C@@H](N2C=NC3=C2N=CN=C3N)[C@H](O)[C@@H]1OP(=O)([O-])[O-])[C@@H](O)C(=O)NCCC(=O)NCCS

The same reaction in each source database:
- ModelSEED rxn47849: Acetyl-CoA + L-methionyl-L-leucyl-Protein = CoA + H+
